MNXR120371: reaction in the MetaNetX namespace

Reaction: 1,2-dihydro-beta-NAD (MNXM162611) + Acceptor (MNXM8975) = a reduced two electron carrier (MNXM36) + NAD(+) (MNXM8)
Not balanced or not checked.
Compounds:
- 1,2-dihydro-beta-NAD (MNXM162611; chebi:88138), C21H27N7O14P2, charge -2, SMILES NC(=O)C1=CC=CN([C@@H]2O[C@H](COP(=O)([O-])OP(=O)([O-])OC[C@H]3O[C@@H](N4C=NC5=C4N=CN=C5N)[C@H](O)[C@@H]3O)[C@@H](O)[C@H]2O)C1
- Acceptor (MNXM8975; keggC:C00028)
- a reduced two electron carrier (MNXM36; metacycM:Donor-H2), H4*, charge 0, SMILES [H][*]([H])([H])[H]
- NAD(+) (MNXM8; chebi:57540), C21H26N7O14P2, charge -1, SMILES NC(=O)C1=CC=C[N+]([C@@H]2O[C@H](COP(=O)([O-])OP(=O)([O-])OC[C@H]3O[C@@H](N4C=NC5=C4N=CN=C5N)[C@H](O)[C@@H]3O)[C@@H](O)[C@H]2O)=C1

The same reaction in each source database:
- MetaCyc RXN-16772: NAD+ + a reduced two electron carrier = 1,2-dihydro-beta-NAD + an oxidized electron carrier + H+
- ModelSEED rxn45143: NAD + Donor-H2 = H+ + Acceptor + 1,2-dihydro-beta-NAD
